# Frullanolide
KEGG compound C09454

## Properties
Formula: C15H20O2
Exact mass: 232.1463
Mol weight: 232.32

## Classification
Phytochemical compounds > Terpenoids > Sesquiterpenoids (C15) > Eudesmanes

## Cross-references
CAS: 27579-97-1
PubChem: 11645
ChEBI: 5177
KNApSAcK: C00003287
NIKKAJI: J55.665C
